SynGO synapse annotation of Shisa9
Organism: Mus musculus
Type: Gene Ontology causal activity model
Rationale: shisa9 is highly enriched in PSD subcellular fractions from adult mouse forebrain. Fluorescence microscopy demonstrates postsynaptic co-localization with gria1 and gria2/3 in mouse cultured hippocampal neurons at 20 days in vitro. "integral component" was Inferred from the protein's transmembrane domain.. Experimental description: Figure 2 literal; "Immunoblots for CKAMP44, TARP-g-2, GluA1, PSD95, and Synapsin (Syn.) of subcellular fractions from adult mouse forebrain homogenate"
Gene products: Shisa9

Annotated activities:
1. activity of Shisa9 [PMID 20185686]
   occurs in: postsynaptic density membrane (part of glutamatergic synapse (part of forebrain)) [PMID 20185686]
2. activity of Shisa9 [PMID 20185686]
   occurs in: postsynaptic density membrane (part of glutamatergic synapse (part of hippocampal formation)) [PMID 20185686]